Equation: L-arabinose + ATP = beta-L-arabinose 1-phosphate + ADP + H(+)
Left side:
- L-arabinose [L-arabinopyranose]: CHEBI:17535; formula C5H10O5, charge 0; SMILES OC1OC[C@H](O)[C@H](O)[C@H]1O
- ATP [ATP(4−)]: CHEBI:30616; formula C10H12N5O13P3, charge -4; SMILES Nc1ncnc2c1ncn2[C@@H]1O[C@H](COP(=O)([O-])OP(=O)([O-])OP(=O)([O-])[O-])[C@@H](O)[C@H]1O
Right side:
- beta-L-arabinose 1-phosphate [β-L-arabinose 1-phosphate(2−)]: CHEBI:57521; formula C5H9O8P, charge -2; SMILES O=P([O-])([O-])O[C@H]1OC[C@H](O)[C@H](O)[C@H]1O
- ADP [ADP(3−)]: CHEBI:456216; formula C10H12N5O10P2, charge -3; SMILES Nc1ncnc2c1ncn2[C@@H]1O[C@H](COP(=O)([O-])OP(=O)([O-])[O-])[C@@H](O)[C@H]1O
- H(+) [hydron]: CHEBI:15378; formula H, charge 1; SMILES [H+]
Reaction SMILES (left to right): OC1OC[C@H](O)[C@H](O)[C@H]1O.NC1=NC=NC2=C1N=CN2[C@@H]1O[C@H](COP(=O)([O-])OP(=O)([O-])OP(=O)([O-])[O-])[C@@H](O)[C@H]1O>>O=P([O-])([O-])O[C@H]1OC[C@H](O)[C@H](O)[C@H]1O.NC1=NC=NC2=C1N=CN2[C@@H]1O[C@H](COP(=O)([O-])OP(=O)([O-])[O-])[C@@H](O)[C@H]1O.[H+]
Status: approved, chemically balanced.

Enzymes curated in Swiss-Prot (1 proteins, 1 organisms):
- Arabidopsis thaliana (Mouse-ear cress): ARA1 (O23461)

Literature: PMID:10344205

Enzyme classification: EC 2.7.1.46, L-arabinokinase
Gene Ontology function: GO:0009702 L-arabinokinase activity
Cross-references: MetaCyc L-ARABINOKINASE-RXN; KEGG R01754
Rhea entry RHEA:20153.
